Current therapies and new developments in NASH
Current therapies and new developments in NASH. Jean-François Dufour, et al. Gut. 2022 Oct;71(10):2123-2134. PMC9484366, F2

Proposed primary care pathway versus standard care for patients with NAFLD, adapted from Srivastava et al. EFL, enhanced liver fibrosis; FIB-4, fibrosis-4 index; NAFLD, non-alcoholic fatty liver disease.
